Organism: Homo sapiens

Regulation collected from pathway and interaction resources:
1. COMP (Cartilage oligomeric matrix protein) activates [this gene product] [Cellinker, Wang; PMID 20019333]
2. CSK (Tyrosine-protein kinase CSK) activates [this gene product] [Adhesome; PMID 10592173]
3. LAMA1 (Laminin subunit alpha-1) activates [this gene product] [CellTalkDB, Fantom5, HPMR, Ramilowski2015, STRING, Wang, connectomeDB2020, iTALK; PMID 11278916]
4. LAMA2 (Laminin subunit alpha-2) activates [this gene product] [CellTalkDB, Fantom5, HPMR, Ramilowski2015, STRING, Wang, connectomeDB2020, iTALK; PMID 11278916]
5. LAMB1 (Laminin subunit beta-1) activates [this gene product] [CellTalkDB, Fantom5, STRING, Wang, iTALK; PMID 32196115]
6. LAMC1 (Laminin subunit gamma-1) activates [this gene product] [CellTalkDB, Fantom5, STRING, Wang, iTALK; PMID 32196115]
7. TNC (Tenascin) activates [this gene product] [CellTalkDB, Cellinker, Fantom5, Ramilowski2015, STRING, Wang, connectomeDB2020, iTALK; PMID 14715956]
8. Signalling regulators without a cited paper, each inhibits [this gene product]: CBL [Wang]
9. Signalling regulators without a cited paper, each activates [this gene product]: CHAD, COL11A1, COL11A2, COL1A1, COL1A2, COL2A1, COL3A1, COL4A1, COL4A2, COL4A4, COL4A6, COL5A1, COL5A2, COL5A3, COL6A1, COL6A2, COL6A3, COL6A6, FN1, IBSP, LAMA3, LAMA4, LAMA5, LAMB2, LAMB3, LAMB4, LAMC2, LAMC3, RELN, SPP1, THBS1, THBS2, THBS3, THBS4, TNN, TNR, TNXB, VTN, VWF [Wang]; DUSP18 [Fantom5, HPMR, Wang, iTALK]
10. AR (Androgen receptor) regulates transcription of [this gene product] [HTRIdb; PMID 20610535]
11. E2F4 (Transcription factor E2F4) regulates transcription of [this gene product] [HTRIdb; PMID 17531812]
12. EEF1D (Elongation factor 1-delta) represses transcription of [this gene product] [SIGNOR; PMID 16129691]
13. MYC (Myc proto-oncogene protein) represses transcription of [this gene product] [SIGNOR; PMID 14525975]
14. MYOD1 (Myoblast determination protein 1) induces transcription of [this gene product] [SIGNOR; PMID 8798472]
15. MYOG (Myogenin) induces transcription of [this gene product] [SIGNOR; PMID 8798472]
16. Binding partners, no direction known: FHL2 [Adhesome, DIP, HINT, HPRD, InnateDB, Lit-BM-17, SPIKE, Wang; PMID 10906324, 15117962, 16713569]; FHL3 [HPRD, Lit-BM-17; PMID 15117962]; ITGB1 [Adhesome, Wang; PMID 11278916]

Intercellular roles and location: adhesion, cell adhesion, cell surface, extracellular, intracellular, matrix adhesion, plasma membrane, plasma membrane transmembrane, receptor, transmembrane, transmembrane predicted

Target: ITGA7
Identifier: Q13683
Protein name: Integrin alpha-7